Curated chemical-gene interactions, Comparative Toxicogenomics Database
Organism: Homo sapiens

Effects on cell and tissue processes:
- the compound affects the reaction [Isoproterenol affects regulation of blood pressure], in Cardiovascular System (PMID 2165824)

Compound: Antidepressive Agents, Tricyclic (MeSH D000929)
